Annulus
Organism: Homo sapiens
Source: HPA subcellular, location

Members (50):
1. AK1, ARMC9, ATP8A2, BBS4, BOLL, CATSPERE, CBY2, CCDC65, CCT5, CEP120, CEP135, CFAP46, CXorf66, DNAH7, DNHD1, DYNC1H1, DYNC2LI1, EML4, FLACC1, FSIP1, HMGB2, HPRT1, HSPA1A, HSPA1B, HSPA1L, HSPA2, HSPA5, HSPA6, HSPA8, KIF23, KIF2A, KRT39, PNPLA5, PROM2, RAB11FIP5, RSPH3, RSPH4A, SCNN1A, SEPTIN10, SEPTIN11, SEPTIN12, SEPTIN2, SEPTIN4, SEPTIN8, SLC26A8, SPMAP2, TEKT4, TSSK1B, UNC119B, ZG16